2-O-beta-glucopyranosylsalicylic acid (cpd23500) in ModelSEED biochemistry

formula C13H15O8, charge -1, mass 300.0; SMILES O=C([O-])c1ccccc1O[C@@H]1O[C@H](CO)[C@@H](O)[C@H](O)[C@H]1O; InChIKey TZPBMNKOLMSJPF-BZNQNGANSA-M

Synonyms: 2-(beta-D-glucopyranosyloxy)benzoate; 2-(beta-D-glucosyloxy)benzoate; 2-hydroxybenzoic acid 2-O-beta-D-glucoside; 2-{[(2S,3R,4S,5S,6R)-3,4,5-trihydroxy-6-(hydroxymethyl)tetrahydro-2H-pyran-2-yl]oxy}benzoate; SAG; benzoic acid, O-(glucopyranosyloxy)-; salicylate 2-O-beta-D-glucoside; salicylic acid 2-O-beta-D-glucoside

MetaCyc CPD-12628; ChEBI 145670

Formed in:
- SALC + UDP-GLUCOSE => UDP + H+ + 2-O-beta-glucopyranosylsalicylic acid (rxn22026, EC 2.4.1.-)
- UDP-glucose + SALC => UDP + H+ + 2-O-beta-glucopyranosylsalicylic acid (rxn37086, EC 2.4.1.-)
Consumed in:
- 2-O-beta-glucopyranosylsalicylic acid => 2,5-dihydroxybenzoate 2-O-beta-D-glucoside (rxn22061, EC 1.14.-.-)